Pathway figure: Illustration of various phytochemicals blocking specific steps in the JAK/STAT signaling pathway in relation to their cancer preventive and anticancer actions
Paper: Targeting the JAK/STAT Signaling Pathway Using Phytocompounds for Cancer Prevention and Therapy. Sankhadip Bose, et al. Cells. 2020 Jun;9(6):1451. PMC7348822, Figure 5
Text mining of the figure suggests these Homo sapiens genes: JAK1, JAK2, JAK3, TYK2, STAT1, STAT5A, STAT6, STAT2, STAT3, STAT4, STAT5B
